An enzyme

Reaction:
UDP-2-acetamido-2,6-dideoxy-beta-L-talose = UDP-N-acetyl-beta-L-fucosamine

Reactions in KEGG:
UDP-2-acetamido-2,6-dideoxy-beta-L-talose <=> UDP-N-acetyl-beta-L-fucosamine (R10676)

Substrates:
UDP-2-acetamido-2,6-dideoxy-beta-L-talose

Products:
UDP-N-acetyl-beta-L-fucosamine

Pathways:
O-Antigen nucleotide sugar biosynthesis (map00541)
Metabolic pathways (map01100)

The enzyme described above: UDP-N-acetyl-L-fucosamine synthase
EC 5.1.3.28
Class: Isomerases > Racemases and epimerases > Acting on carbohydrates and derivatives
Systematic name: UDP-2-acetamido-2,6-dideoxy-beta-L-talose 2-epimerase
Also called: WbjD; Cap5G

Comment:
Isolated from the bacteria Pseudomonas aeruginosa and Staphylococcus aureus. Involved in bacterial polysaccharide biosynthesis.

Orthologs:
UDP-N-acetyl-L-fucosamine synthase (wbjD, K24258)

History:
EC 5.1.3.28 created 2014

References:
Kneidinger B et al. Three highly conserved proteins catalyze the conversion of UDP-N-acetyl-D-glucosamine to precursors for the biosynthesis of O antigen in Pseudomonas aeruginosa O11 and capsule in Staphylococcus aureus type 5. Implications for the UDP-N-acetyl-L-fucosamine biosynthetic pathway. J Biol Chem 278:3615-27 (2003) PMID:12464616
Mulrooney EF et al. Biosynthesis of UDP-N-acetyl-L-fucosamine, a precursor to the biosynthesis of lipopolysaccharide in Pseudomonas aeruginosa serotype O11. J Biol Chem 280:19535-42 (2005) PMID:15778500
